ALG1 (Homo sapiens): relations recorded in Recon X
Pathway Commons derived these pairs by rule from the database's reactions. Any PMIDs belong to those reactions, and may not test the pair.

ALG1 catalyses a step that follows the step catalysed by CTH [PMID 8549746, 9451026, 10025667].
ALG1 controls consumption of GDP-alpha-D-mannose(2-) [PMID 10704531, 14709599, 14973778, 14973782, 20679665]; N,N'-diacetylchitobiosyldiphosphodolichol.
ALG1 controls production of beta-D-mannosyldiacetylchitobiosyldiphosphodolichol [PMID 10704531, 14709599, 14973778, 14973782].